LONP1: innate immunity interactions
Curated in InnateDB. Organism: Homo sapiens.

ADRB2 physically associates with LONP1 (physical association). coimmunoprecipitation, epithelial cell, embryonic kidney cell line, PMID 23798571